Structures of flavan-3-ols and diagram of the proanthocyanidin biosynthetic pathway
Proanthocyanidins: structure, biosynthesis, regulation, and structure–activity relationships. Yi Qiao, et al. aBIOTECH. 2026 Sep;7(3). PMC13136753, F1

Structures of flavan-3-ols and diagram of the proanthocyanidin biosynthetic pathway. A Chemical structures of major flavan-3-ol monomers, including (+)-afzelechin, (+)-catechin, (+)-gallocatechin, and their 2,3-cis or galloylated derivatives. The fundamental interflavan linkage patterns distinguish B-type structures, characterized by single C4 to C8 or C4 to C6 bonds, from A-type structures that feature an additional C2 to O to C7 ether bond. B Diagram of the core PA biosynthetic pathway originating from the phenylpropanoid and flavonoid routes. The blue pathway highlights the production of starter units mediated by leucoanthocyanidin reductase (LAR) and anthocyanidin reductase (ANR), while the orange pathway illustrates the formation of activated extension units, such as Cys-C and Cys-EC, which serve as essential precursors for subsequent non-enzymatic polymerization into PAs. C, (+)-catechin; EC, (−)-epicatechin; Cys-C, 4β-(S-cysteinyl)-catechin; Cys-EC, 4β-(S-cysteinyl)-epicatechin; CHS, chalcone synthase; CHI, chalcone isomerase; F3H, flavanone-3-hydroxylase; F3′H, flavonoid 3′-hydroxylase; F3′5′H, flavonoid 3′,5′-hydroxylase; DFR, dihydroflavonol-4-reductase; LAR, leucoanthocyanidin reductase; LDOX, leucoanthocyanidin dioxygenase; ANS, anthocyanidin synthase; ANR, anthocyanidin reductase
